IL19 signaling
Organism: Homo sapiens. WikiPathways WP5422.
Classified as: interleukin-19 signaling pathway; signaling pathway; Interleukin mediated signaling pathway

Schematic representation of IL-19 signaling pathway

Interactions (the order is not curated; it follows the arrows of the diagram):
1. (IL20RA, IL20RB) => AKT1 {S473} (dashed line)
2. (IL20RA, IL20RB) => MAPK8 {Y185, T183} (dashed line)
3. (IL20RA, IL20RB) => MAPK1 {T185, Y187} (dashed line)
4. (IL20RA, IL20RB) => MAPK14 {Y182, T180} (dashed line)
5. (IL20RA, IL20RB) => STAT3 {P} (dashed line)
6. (IL20RA, IL20RB) => NFKB1 {S536} (dashed line)
7. (IL20RA, IL20RB) drives transcription or translation of (CCNB1, TGFB1, CXCR4, MMP1) (dashed line)
8. (IL20RA, IL20RB) -> Stat3 {Y705} (dashed line)
9. IL20RB drives transcription or translation of SOCS1 (dashed line)
10. SOCS1 -| STAT6 {P} (dashed line)
11. STAT6 {P} drives transcription or translation of CCL11 (dashed line)
12. IL4R -> STAT6 {P} (dashed line)
13. TNFR (TNFRSF1A) -> STAT6 {P} (dashed line)
14. IL13R (IL20RA) drives transcription or translation of IL19 (dashed line)
15. IL19 => IL19 (dashed line)
16. IL17R (IL20RA) drives transcription or translation of IL19 (dashed line)
17. IL20RA -> MAP2K1 {P} (dashed line)
18. IL20RB -> STAT3 {Y705} (dashed line)
19. STAT3 {Y705} drives transcription or translation of MUC5AC (dashed line)
20. MAP2K2 {P} -> MAPK1 {T185, Y187} (dashed line)
21. MAPK3 {Y204, T202} -> NFKBIA {P} (dashed line)
22. NFKBIA {P} => RELA (dashed line)
23. RELA -> RELA (dashed line)
24. RELA drives transcription or translation of MMP9 (dashed line)
25. CY <-> NU (dashed line)
26. Immunological or Mechanical injury -> Vascular Smooth Muscle cells (dashed line)
27. Vascular Smooth Muscle cells -> IL19 (dashed line)
28. IL19 -> IL19 (dashed line)
29. IL19 -> MAPK14 {P} (dashed line)
30. IL19 -> MAPK1 {P} (dashed line)
31. IL19 -> STAT3 {Y705} (dashed line)
32. STAT3 {Y705} => STAT3 (dashed line)
33. STAT3 drives transcription or translation of SOCS5 (dashed line)
34. SOCS5 drives transcription or translation of SOCS5 (dashed line)
35. SOCS5 -> MAPK14 {P}
36. SOCS5 -> MAPK3 {P}
37. (IL20RB, IL20RA) -> TGFB1 (dashed line)
38. (IL20RA, IL20RB) -> RAC1 {GTP} (dashed line)
39. (IL20RA, IL20RB) => STAT3 {Y705} (dashed line)
40. IL20RA -> Mapk14 {Y180, T182} (dashed line)
41. IL20RA cleaves Casp3 (dashed line)
42. IL20RA cleaves Casp9 (dashed line)
43. Mapk14 {Y180, T182} => Apoptosis in M-1 cells (dashed line)
44. Casp3 => Apoptosis in M-1 cells (dashed line)
45. Casp9 => Apoptosis in M-1 cells (dashed line)
46. (TGFBR1, TGFBR2) => SMAD3 {S425} (dashed line)
47. SMAD3 {S425} drives transcription or translation of ACTA2 (dashed line)
48. (IL20RA, IL20RB) => Akt1 {S473} (dashed line)
49. (IL20RA, IL20RB) => Mapk3 {T202, Y204} (dashed line)
50. (IL20RA, IL20RB) => Mapk8 {Y185, T183} (dashed line)
51. (IL20RA, IL20RB) => Stat3 {Y705} (dashed line)
52. (IL20RA, IL20RB) drives transcription or translation of Tgfb1 (dashed line)
53. (IL20RA, IL20RB) drives transcription or translation of TNFA (dashed line)
54. (IL20RA, IL20RB) => STAT3 {S727} (dashed line)
55. (IL20RA, IL20RB) => STAT1 {Y701} (dashed line)
56. IL20RB -> JAK1 {Y1034, Y1035} (dashed line)
57. JAK1 {Y1034, Y1035} -> STAT3 {Y705} (dashed line)
58. TNFA (IL19) -> A2B Receptor (dashed line)
59. A2B Receptor -> IL19 (dashed line)
60. IL19 -> TNFA (IL19) (dashed line)

Also drawn, without a connecting line: Protein {GTP, P}

Genes and proteins (48): Stat3, IL19, JAK1, STAT3, NFKBIA, SOCS1, MAPK3, MAPK1, RELA, MMP9, SOCS5, STAT1, RAC1, IL20RB, NFKB1, CCNB1, AKT1, TGFB1, MAPK8, CXCR4, MMP1, Akt1, Mapk8, Mapk14, Casp3, Casp9, Ccl2, TNF, IL10, MUC5AC, ACTA2, IL20RA, MAPK14, MAP2K1, MAP2K2, IL4, IL4R, TNFRSF1A, CCL11, STAT6, SMAD3, COL1A1, Mapk3, Mapk1, TGFBR1, TGFBR2, IL1B, Protein

Diagram labels: Figure Legend; Receptor; Protein; Protein/ Gene; Upregulation; mRNA; Downregulation; Phosphosite; GTPase-activating protein; Indirect regulation of gene / protein expression; Direct regulation of gene / protein expression; Transport; Cytoplasm; Nucleus; Cleavage
Literature for components:
- IL19: PMID 28932356
- IL19: PMID 36006737
- IL19: PMID 21593579
- IL19: PMID 33900049
- IL19: PMID 18669613
- IL19: PMID 33684929
- IL19: PMID 31205408
- IL19: PMID 24130695
- IL19: PMID 20966397
- IL19: PMID 23468852
- IL19: PMID 35281428
- IL19: PMID 31379870
- IL4: PMID 21593579
- TNFA: PMID 21593579
- IL13 (IL19): PMID 33900049
- IL17 (IL19): PMID 33900049
- IL19: PMID 16778150
- TNFA (IL19): PMID 16778150
References:
- Tian Y et al. (2008) Expression and suppressive effects of interleukin-19 on vascular smooth muscle cell pathophysiology and development of intimal hyperplasia. Am J Pathol. PMID 18669613
- Higashino M et al. (2011) Interleukin-19 downregulates interleukin-4-induced eotaxin production in human nasal fibroblasts. Allergol Int. PMID 21593579
- Zhong H et al. (2006) A2B adenosine receptors induce IL-19 from bronchial epithelial cells, resulting in TNF-alpha increase. Am J Respir Cell Mol Biol. PMID 16778150
- Xiao M et al. (2021) Osteocytes regulate neutrophil development through IL-19: a potent cytokine for neutropenia treatment. Blood. PMID 33684929
- Bruns DR et al. (2017) Interleukin-19 is cardioprotective in dominant negative cyclic adenosine monophosphate response-element binding protein-mediated heart failure in a sex-specific manner. World J Cardiol. PMID 28932356
- Jain S et al. (2011) The anti-inflammatory cytokine interleukin 19 is expressed by and angiogenic for human endothelial cells. Arterioscler Thromb Vasc Biol. PMID 20966397
- Keller KE et al. (2019) Analysis of interleukin-20 receptor complexes in trabecular meshwork cells and effects of cytokine signaling in anterior segment perfusion culture. Mol Vis. PMID 31205408
- He Y et al. (2022) IL-20RB mediates tumoral response to osteoclastic niches and promotes bone metastasis of lung cancer. J Clin Invest. PMID 36006737
- Li X et al. . PMID 33900049
- Hsing CH et al. (2013) Inhibiting interleukin-19 activity ameliorates esophageal squamous cell carcinoma progression. PLoS One. PMID 24130695
- Lai X et al. (2019) IL-19 Up-Regulates Mucin 5AC Production in Patients With Chronic Rhinosinusitis via STAT3 Pathway. Front Immunol. PMID 31379870
- Hsu YH et al. (2013) Interleukin-19 mediates tissue damage in murine ischemic acute kidney injury. PLoS One. PMID 23468852
- Wang Y et al. (2022) Interleukin-19 Aggravates Pulmonary Fibrosis via Activating Fibroblast through TGF-β/Smad Pathway. Mediators Inflamm. PMID 35281428